SynGO synapse annotation of Igsf21
GO-CAM causal activity model. Organism: Mus musculus.
Rationale: Figure 1a, S1c-d: IgSF21 has two extracellular immunoglobulin-like domains (Ig1 and Ig2) and a putative C-terminal signal sequence for a glycosylphosphatidylinositol (GPI)-anchor modification but no transmembrane domain. Figure S1e-f: IgSF21 is expressed on the cell surface but can be stripped from the surface using phosphatidylinositol-specific phospholipase C (PI-PLC), confirming that IgSF21 is a GPI-anchored protein. Figure 2d: in mouse brain at four postnatal weeks, Igsf21 is preferentially expressed in the deep layers of the cortex, the pyramidal cell layer of the CA1 and CA3 regions of the hippocampus, thalamus and the pons. Figure 2e: At the cellular level, IgSF21 is expressed in neurons but not in glia. Figure 2f: in biochemical subfractions of mouse brain tissue, IgSF21 is enriched in PSD subfractions (similar to PSD95/DLG4). Figure 3: IgSF21 interacts with HA-tagged neurexin2α but not any other neurexin-alpha/beta proteins in COS-7 cells. "IgSF21-Fc-coated beads induced strong accumulation of HA-NRX2α in contacting transfected axons, whereas Fc-coated beads (a negative control) did not (Fig. 3h, i). Together, these data indicate that IgSF21 binds and recruits axonal NRX2α in a trans-interaction manner and that this interaction is essential for the synaptogenic activity of IgSF21.". Experimental description: Result section, Figure 2 legend: "Expression of IgSF21 protein in mouse tissue at two postnatal weeks." M&M: "Rat IgSF21 (amino acid (aa) 1-468, NM_001271454.1) was isolated from a rat brain full-length cDNA library23 by performing a fibroblast-neuron coculture screen (Supplementary Fig. 1a, b). Mouse IgSF21 (aa 1-468, NM_198610.2) and IgSF21-S (aa 1-271, XM_006538799.3) were cloned by RT-PCR from mouse brain RNA extracts and subcloned into pBluescript II SK. For IgSF21-HA, an HA epitope coding sequence was inserted in frame 4 aa residues upstream of the putative C-terminal GPI anchor signal sequence."

Annotated activities:
1. activity of Igsf21 [cell fractionation, cell-based assay, confocal microscopy, direct assay, over expression analysis, qualitative western immunoblotting: PMID 28864826]
   occurs in: postsynaptic density membrane [PMID 28864826]

Gene products: Igsf21